Secisbp2 (MGI:MGI:1922670)
GO-CAM causal activity model. Organism: Mus musculus.

Annotated activities:
- Secisbp2 acts causally upstream of or within selenocysteine incorporation (input Gpx1) [PMID 24844465]
- Secisbp2 acts causally upstream of or within selenocysteine incorporation (input Selenot) [PMID 24844465]
- Secisbp2 acts causally upstream of or within negative regulation of nuclear-transcribed mRNA catabolic process, nonsense-mediated decay [PMID 24274065]
- Secisbp2 acts causally upstream of or within selenocysteine incorporation (input Gpx4) [PMID 24844465]
- Secisbp2 acts causally upstream of or within neuron development (results in development of striatum neuron) [PMID 24844465]
- Secisbp2 acts causally upstream of or within selenocysteine incorporation (input Selenom) [PMID 24844465]
- Secisbp2 acts causally upstream of or within striatum development [PMID 24844465]
- Secisbp2 acts causally upstream of or within selenocysteine incorporation [PMID 24274065]
- Secisbp2 acts causally upstream of or within selenocysteine incorporation (input Selenow) [PMID 24844465]
- Secisbp2 has protein binding; input Eefsec [PMID 22992746]
- Secisbp2 has ribonucleoprotein complex binding [PMID 22992746]
- Secisbp2 has selenocysteine insertion sequence binding [PMID 22992746]
Other statements:
- Secisbp2 (located in mitochondrion) [PMID 18614015]
- Secisbp2 (part of ribonucleoprotein complex) [PMID 22992746]